A compound

[Properties]
Formula: C43H52N4O6
Exact mass: 720.3887
Mol weight: 720.89

The compound described above: Epivoacorine
KEGG compound C09156

[Cross-references]
CAS: 4835-65-8
PubChem: 11348
ChEBI: 4810
KNApSAcK: C00025729
NIKKAJI: J2.768.821G
